UMP biosynthesis via de novo pathway in Edwardsiella ictaluri (strain 93-146)

Class: Pyrimidine metabolism

Sub-pathway: (S)-dihydroorotate from bicarbonate
Step 3 of 3: Dihydroorotase, gene pyrC (NT01EI_2383), UniProt C5BA73, EC 3.5.2.3
  (S)-dihydroorotate + H2O = N-carbamoyl-L-aspartate + H(+) [RHEA:24296]
  Cofactors: Zn(2+)
  Function: Catalyzes the reversible cyclization of carbamoyl aspartate to dihydroorotate.
  Evidence for the pathway: by sequence model

Sub-pathway: orotate from (S)-dihydroorotate (quinone route)
Step 1 of 1: Dihydroorotate dehydrogenase (quinone), gene pyrD (NT01EI_1376), UniProt C5BD71, EC 1.3.5.2
  (S)-dihydroorotate + a quinone = orotate + a quinol [RHEA:30187]
  Cofactors: FMN
  Location: Cell membrane; Peripheral membrane protein
  Evidence for the pathway: by sequence model

Sub-pathway: UMP from orotate
Step 1 of 2: Orotate phosphoribosyltransferase, gene pyrE (NT01EI_0050), UniProt C5B9D0, EC 2.4.2.10
  orotidine 5'-phosphate + diphosphate = orotate + 5-phospho-alpha-D-ribose 1-diphosphate [RHEA:10380]
  Cofactors: Mg(2+)
  Function: Catalyzes the transfer of a ribosyl phosphate group from 5-phosphoribose 1-diphosphate to orotate, leading to the formation of orotidine monophosphate (OMP).
  Evidence for the pathway: by sequence model
